Type: small molecule
Organism: Homo sapiens

Targets:
- [this small molecule] up-regulates the activity of ADCYAP1R1 by chemical activation. PMID 31160049

Regulator: Pituitary adenylate cyclase-activating peptide-27
Identifier: CHEBI:80303